Curated chemical-gene interactions, Comparative Toxicogenomics Database
Organism: Homo sapiens

The compound results in decreased expression of protein:
- DCT, TYRP1 (PMID 30597128)

The compound results in increased activity of protein:
- KCNN2, KCNN3 (PMID 17486140)

The compound affects the localization of protein:
- CTNNB1 (PMID 30597128)

The compound results in decreased phosphorylation of protein:
- GSK3B (PMID 30597128)

The compound results in decreased expression of mRNA:
- MITF (PMID 30597128)

Interactions in context:
- the compound results in decreased expression of and results in increased phosphorylation of CTNNB1 protein (PMID 30597128)
- Apamin inhibits the reaction [[the compound results in increased activity of KCNN2 protein] which results in increased import of Thallium] (PMID 17486140)
- the compound promotes the reaction [Calcium results in increased activity of KCNN2 protein] (PMID 17486140)
- [the compound results in increased activity of KCNN2 protein] which results in increased import of Thallium (PMID 17486140)
- Apamin inhibits the reaction [[the compound results in increased activity of KCNN3 protein] which results in increased import of Thallium] (PMID 17486140)
- the compound promotes the reaction [Calcium results in increased activity of KCNN3 protein] (PMID 17486140)
- [the compound results in increased activity of KCNN3 protein] which results in increased import of Thallium (PMID 17486140)
- the compound results in decreased expression of and results in decreased activity of TYR protein (PMID 30597128)

Effects on cell and tissue processes:
- the compound affects cellular calcium ion homeostasis, in Foreskin, Epidermis, Melanocytes, Cells, Cultured (PMID 30597128)
- the compound results in decreased melanin biosynthetic process, in Foreskin, Epidermis, Melanocytes, Cells, Cultured (PMID 30597128)
- KCNN3 protein affects the reaction [the compound results in decreased melanin biosynthetic process], in Foreskin, Epidermis, Melanocytes, Cells, Cultured (PMID 30597128)

Compound: cyclohexyl-(2-(3,5-dimethylpyrazol-1-yl)-6-methylpyrimidin-4-yl)amine (MeSH C552889)
